A biochemical reaction

Equation
Pyrrole-2-carboxylate + NADH + H+ + Oxygen <=> 5-Hydroxypyrrole-2-carboxylate + NAD+ + H2O

Compounds
H2O (C00001, H2O)
NAD+ (C00003, C21H28N7O14P2)
NADH (C00004, C21H29N7O14P2)
Oxygen (C00007, O2)
H+ (C00080, H)
Pyrrole-2-carboxylate (C05942, C5H5NO2)
5-Hydroxypyrrole-2-carboxylate (C19721)

Substrate-product pairs
NAD+ / NADH (RC00001)
Pyrrole-2-carboxylate / 5-Hydroxypyrrole-2-carboxylate (RC02573)

This reaction is pyrrole-2-carboxylate,NADH:oxygen oxidoreductase (5-hydroxylating).
KEGG reaction R09586

Enzymes
pyrrole-2-carboxylate monooxygenase (EC 1.14.13.130)

Cross-references
RHEA: 30354
